Pathway figure: Inflammatory pathways in glomerular disease
Paper: Inflammation in glomerular diseases. Yongqing Xiong, et al. Front Immunol. 2025;16(NA). PMC11913671, F2
Text mining of the figure suggests these Homo sapiens genes: STAT3, STAT4, STAT1, PTPN2, PTPN11, ICAM1, LAIR1, NLRP3, HDAC6

Caption: Inflammatory pathways in glomerular disease. This figure depicts the key mechanisms of glomerular disease injury, mainly including the JAK/STAT signaling pathway, CCL2/CCR axis, NLRP3 inflammasome activation, and Toll-like receptor signaling. Several pathological responses, such as oxidative stress, inflammatory response, and fibrosis are among the major causes mediating the activation of these pathways. In addition, several inflammatory factors (including SOCS, IL35, PTPN2, CCL2, NLRP3, etc.) have been found to act on these signaling pathways to modulate glomerular injury
